Caption: Taxol biosynthesis schematic. The schematic depicts an abbreviated overview of the Taxol pathway, beginning with this work's carbon source glycerol. From glycerol, the basic metabolic building blocks of glyceraldehyde-3-phosphate (GAP) and pyruvate (PYR) are made. These building blocks are then carried through the methylerythritol phosphate (MEP) pathway to create the ubiquitous isoprenoid precursors IPP and DMAPP. IPP and DMAPP then are polymerized and cyclized by GGPPS and TxS to form the 20-carbon backbone taxa-4 (5),11 (12)-diene (taxadiene). The blue star indicates the focus of this study, which is the putative next pathway the fifth carbon hydroxylation as performed by the cytochrome P450 CYP725A4 and its reductase partner. Further decoration leads to the advanced intermediate Baccatin III, which combined with group transfer produces the final Taxol compound.
Paper: Overcoming heterologous protein interdependency to optimize P450-mediated Taxol precursor synthesis in Escherichia coli. Bradley Walters Biggs, et al. Proc Natl Acad Sci U S A. 2016 Mar 22;113(12):3209-3214. PMC4812725, F1
Pathway figure: Taxol biosynthesis schematic
